Caption: CMP, cytidine monophosphate; MaNAc-6-P, MaNAc-6-phosphate; NeuAc-9-P, N-acetylneuraminic acid–9-phosphate; sialyl-OGS, sialylated oligosaccharides; PEP, phosphoenolpyruvate. Reproduced from Galeano et al. (). CTP, cytidine triphosphate.
Paper: Sizing up sialic acid in glomerular disease. Susan E. Quaggin. J Clin Invest. 2007 Jun 1;117(6):1480-1483. PMC1878540, F1
Pathway figure: Sizing up sialic acid in glomerular disease
